beta-N-methylamino-L-alanine
Danio rerio, Comparative Toxicogenomics Database, MeSH C001824

Beta-N-methylamino-L-alanine results in decreased expression of protein:
- anp32e, farsa, gapdh, gapdhs, npc2.1, rps21, ruvbl2 (PMID 27404450)
- actc1b, pdhb, rpl8, stxbp1b, ttn.1 (PMID 33295630)

Beta-N-methylamino-L-alanine results in increased expression of protein:
- ap2m1b, camk2d1, eif3a, eif3c, faah2b, gsk3ab, nudt21, rcc2, sec61a1a, srrt (PMID 27404450)
- lmf2b, myl4 (PMID 33295630)

Interactions in context:
- [beta-N-methylamino-L-alanine co-treated with cyanoginosin LR] results in increased expression of ACTC1B protein (PMID 33295630)
- [beta-N-methylamino-L-alanine co-treated with cyanoginosin LR] results in increased expression of LMF2B protein (PMID 33295630)
- [beta-N-methylamino-L-alanine co-treated with cyanoginosin LR] results in increased expression of MYL4 protein (PMID 33295630)
- [beta-N-methylamino-L-alanine co-treated with cyanoginosin LR] results in increased expression of PDHB protein (PMID 33295630)
- [beta-N-methylamino-L-alanine co-treated with cyanoginosin LR] results in increased expression of RPL8 protein (PMID 33295630)
- SOD1 protein mutant form results in increased susceptibility to beta-N-methylamino-L-alanine (PMID 28123103)
- SOD1 results in decreased susceptibility to beta-N-methylamino-L-alanine (PMID 28123103)
- [beta-N-methylamino-L-alanine co-treated with cyanoginosin LR] results in decreased expression of STXBP1B protein (PMID 33295630)
- [beta-N-methylamino-L-alanine co-treated with cyanoginosin LR] results in increased expression of TARDBPB protein (PMID 33295630)
- [beta-N-methylamino-L-alanine co-treated with cyanoginosin LR] results in increased expression of TTN.1 protein (PMID 33295630)

Effects on cell and tissue processes:
- beta-N-methylamino-L-alanine results in decreased nerve development, in Peripheral Nerves (PMID 28123103)
- [SOD1 protein mutant form results in increased susceptibility to beta-N-methylamino-L-alanine] which affects nerve development, in Peripheral Nerves (PMID 28123103)
- beta-N-methylamino-L-alanine results in increased positive regulation of synaptic assembly at neuromuscular junction, in Neuromuscular Junction (PMID 28123103)
- SOD1 inhibits the reaction [beta-N-methylamino-L-alanine results in increased positive regulation of synaptic assembly at neuromuscular junction], in Neuromuscular Junction (PMID 28123103)
- beta-N-methylamino-L-alanine affects regulation of heart rate, in Embryo, Nonmammalian (PMID 27404450)
- cyclohexyl carbamic acid 3'-carbamoylbiphenyl-3-yl ester inhibits the reaction [beta-N-methylamino-L-alanine affects regulation of heart rate], in Embryo, Nonmammalian (PMID 27404450)
- [[beta-N-methylamino-L-alanine co-treated with cyanoginosin LR] affects sensory perception of sound] which affects swimming behavior (PMID 33295630)
- [[beta-N-methylamino-L-alanine co-treated with cyanoginosin LR] results in increased startle response] which affects swimming behavior (PMID 33295630)
- [SOD1 protein mutant form results in increased susceptibility to beta-N-methylamino-L-alanine] which results in decreased swimming, in Body Regions (PMID 28123103)
- [SOD1 results in decreased susceptibility to beta-N-methylamino-L-alanine] which results in increased swimming, in Body Regions (PMID 28123103)
- beta-N-methylamino-L-alanine affects visual behavior, in Sense Organs (PMID 36916757)
